Organism: Homo sapiens

Regulation collected from pathway and interaction resources:
1. FOXP3 (Forkhead box protein P3) regulates transcription of [this gene product] [HTRIdb; PMID 20554955]
2. Binding partners, no direction known: CAP1 [HPRD, SPIKE; PMID 8761950, 16189514]

Intercellular roles and location: ecm, intracellular

Target: SERPINB8
Identifier: P50452
Protein name: Serpin B8